4-hydroxycoumarin and dicoumarol biosynthesis

Source: MetaCyc pathway diagram

Processes:
1. malonyl-CoA + salicyloyl-CoA + H+ => CO2 + 4-hydroxycoumarin + 2 coenzyme A
   catalysed by: 4-hydroxycoumarin synthase
2. formaldehyde + 2 4-hydroxycoumarin => H2O + dicoumarol

Identifier: PWY-6418
